Rex regulon
Nocardioides sp. JS614, RegPrecise 3

Biological process: Energy metabolism
Effector: NADH
Regulator family: Rex
Regulator locus tag: Noca_0493
Regulog: Rex - Frankineae/Propionibacterineae/Pseudonocardiaceae
Regulator type: Transcription factor
Regulation mode: repressor
Size: 21 genes in 3 operons
Method: comparative genomics reconstruction; positions are relative to the first gene's start codon

Regulated operons:
- whiB. Site: TCGTGAATGCGTTCACTT at -100 (score 5.3). Genes: whiB (Noca_1713): WhiB-family transcriptional regulator involved in differentiation and sporulation.
- rex-hemA-hemC-hemD-hemB. Site: TTGTTCTCCTGTTCACAA at -118 (score 4.4). Genes: rex (Noca_0493): Redox-sensitive transcriptional regulator Rex; hemA (Noca_0494): Glutamyl-tRNA reductase (EC 1.2.1.70); hemC (Noca_0495): Porphobilinogen deaminase (EC 2.5.1.61); hemD (Noca_0496): Uroporphyrinogen-III methyltransferase (EC 2.1.1.107) / Uroporphyrinogen-III synthase (EC 4.2.1.75); hemB (Noca_0497): Porphobilinogen synthase (EC 4.2.1.24).
- nuoA-nuoB-nuoC-nuoD-nuoE-nuoF-nuoG-nuoH-nuoI-nuoJ-nuoK-nuoL-nuoM-nuoN-COG0142. Site: TCGTGATTGTGTTCACAA at -87 (score 5.6). Genes: nuoA (Noca_0520): NADH ubiquinone oxidoreductase chain A (EC 1.6.5.3); nuoB (Noca_0521): NADH-ubiquinone oxidoreductase chain B (EC 1.6.5.3); nuoC (Noca_0522): NADH-ubiquinone oxidoreductase chain C (EC 1.6.5.3); nuoD (Noca_0523): NADH-ubiquinone oxidoreductase chain D (EC 1.6.5.3); nuoE (Noca_0524): NADH-ubiquinone oxidoreductase chain E (EC 1.6.5.3); nuoF (Noca_0525): NADH-ubiquinone oxidoreductase chain F (EC 1.6.5.3); nuoG (Noca_0526): NADH-ubiquinone oxidoreductase chain G (EC 1.6.5.3); nuoH (Noca_0527): NADH-ubiquinone oxidoreductase chain H (EC 1.6.5.3); nuoI (Noca_0528): NADH-ubiquinone oxidoreductase chain I (EC 1.6.5.3); nuoJ (Noca_0529): NADH-ubiquinone oxidoreductase chain J (EC 1.6.5.3); nuoK (Noca_0530): NADH-ubiquinone oxidoreductase chain K (EC 1.6.5.3); nuoL (Noca_0531): NADH-ubiquinone oxidoreductase chain L (EC 1.6.5.3); nuoM (Noca_0532): NADH-ubiquinone oxidoreductase chain M (EC 1.6.5.3); nuoN (Noca_0533): NADH-ubiquinone oxidoreductase chain N (EC 1.6.5.3); COG0142 (Noca_0534): Octaprenyl-diphosphate synthase (EC 2.5.1.-) / Dimethylallyltransferase (EC 2.5.1.1) / Geranyltranstransferase (farnesyldiphosphate synthase) (EC 2.5.1.10) / Geranylgeranyl pyrophosphate synthetase (EC 2.5.1.29).
